# S-Adenosylhomocysteine hydrolase
Class: enzyme
Family: Adenosine turnover
Genes: human AHCY; mouse Ahcy; rat Ahcy

Ligands:
- 3-deazaadenosine (inhibitor, inhibition, selective; pIC50 8.5; human; PMID 7470463)
- DZNep (inhibitor, inhibition; pKi 12.3; hamster; PMID 3457563)

Rank order of potency: S-adenosylhomocysteine (Human)